Malathion
Culex pipiens, Comparative Toxicogenomics Database, MeSH D008294

Interactions in context:
- ACE1 gene mutant form results in decreased susceptibility to Malathion (PMID 17017223)
